MNXR166067: tRNA (guanosine(18)-2'-O)-methyltransferase

Reaction: guanosine(18) in tRNA (MNXM1089956) + S-adenosyl-L-methionine (MNXM1363767) = 2'-O-methylguanosine(18) in tRNA (MNXM1089957) + S-adenosyl-L-homocysteine (MNXM1102167)
Not balanced or not checked.
EC numbers: 2.1.1.34 (tRNA (guanosine(18)-2'-O)-methyltransferase)

The same reaction in each source database:
- Rhea 20077: guanosine(18) in tRNA + S-adenosyl-L-methionine = 2'-O-methylguanosine(18) in tRNA + S-adenosyl-L-homocysteine + H(+)
